Pathway figure: Overall regulation mechanism for the main metabolism by enzyme level regulation and transcriptional regulation
Paper: Importance of understanding the main metabolic regulation in response to the specific pathway mutation for metabolic engineering of Escherichia coli . Yu Matsuoka, et al. Comput Struct Biotechnol J. 2012;3:e201210018. PMC3962149, Figure 2
Automatic matches of the figure's words to Homo sapiens gene names (unchecked): ACE, MAEA, OTOR, FBXO3, TCF3, PDHA1, PDHA2, PTS, PAEP, PDHX, DLD, DLAT, PHKA2, PDHB
